# small nucleolar RNA SNR35
KEGG ortholog K26465
Symbol: SNR35

Genes in model organisms
Saccharomyces cerevisiae (budding yeast): SNR35
